5-phospho-D-xylono-1,4-lactonase
KEGG ortholog K23149
EC: 3.1.1.104

[Reactions catalysed]
D-Xylono-1,4-lactone 5-phosphate + H2O <=> 5-Phospho-D-xylonate (R12248)
L-Arabino-1,4-lactone 5-phosphate + H2O <=> 5-Phospho-L-arabinate (R12249)

[Functional classification]
KEGG Orthology (KO) > Not Included in Pathway or Brite > Unclassified: metabolism > Enzymes with EC numbers
Enzymes > 3. Hydrolases > 3.1  Acting on ester bonds > 3.1.1  Carboxylic-ester hydrolases > 3.1.1.104  5-phospho-D-xylono-1,4-lactonase

[Cross-references]
COG: COG1735

[References]
Korczynska M et al. Functional annotation and structural characterization of a novel lactonase hydrolyzing D-xylono-1,4-lactone-5-phosphate and L-arabino-1,4-lactone-5-phosphate. Biochemistry 53:4727-38 (2014) doi:10.1021/bi500595c
